Regulon: RbsR2 regulon
Species: Streptococcus dysgalactiae subsp. equisimilis GGS_124
Database: RegPrecise 3
Biological process: Ribose utilization
Effector: Ribose
Regulator family: LacI
Regulator locus tag: SDEG_1537
Regulog: RbsR2 - Streptococcaceae
Regulator type: Transcription factor
Regulation mode: repressor
Size: 5 genes in 1 operons
Method: comparative genomics reconstruction; positions are relative to the first gene's start codon

Regulated operons:
- rbsR2-rbsK-rbsD-rbsA-rbsB. Sites: AAAAGAAAACGGTTACAACA at -67 (score 6); ACGTGAGAACGGTTCCACAA at -43 (score 5.4). Genes: rbsR2 (SDEG_1537): Transcriptional repressor of ribose utilization RbsR2, LacI family; rbsK (SDEG_1536): Ribokinase (EC 2.7.1.15); rbsD (SDEG_1535): D-ribose pyranase (D-ribose mutarotase) (EC 5.5.1.n1); rbsA (SDEG_1534): Ribose ABC transport system, ATP-binding protein RbsA (TC 3.A.1.2.1); rbsB (SDEG_1533): Ribose ABC transport system, periplasmic ribose-binding protein RbsB (TC 3.A.1.2.1).
